Regulon: mraZ regulon
Organism: Escherichia coli str. K-12 substr. MG1655
Source: Abasy Atlas
Regulator gene: b0081, DNA-binding transcriptional repressor MraZ

Repressed targets (17):
- murC (b0091), UDP-N-acetylmuramate-alanine ligase: strong evidence
- mraZ (b0081), MraZ DNA-binding transcriptional repressor: strong evidence
- ftsA (b0094), essential cell division protein FtsA: strong evidence
- mraY (b0087), phospho-N-acetylmuramoyl-pentapeptide transferase: strong evidence
- mioC (b3742), flavoprotein involved in biotin synthesis: strong evidence
- rsmH (b0082), 16S rRNA m4C1402 methyltransferase: strong evidence
- lpxC (b0096), UDP-3-O-acyl-N-acetylglucosamine deacetylase: strong evidence
- murD (b0088), UDP-N-acetylmuramoyl-L-alanine:D-glutamate ligase: strong evidence
- murE (b0085), UDP-N-acetylmuramoylalanyl-D-glutamate 2,6-diaminopimelate ligase: strong evidence
- ftsI (b0084), essential cell division protein FtsI; penicillin-binding protein 3: strong evidence
- murG (b0090), N-acetylglucosaminyl transferase: strong evidence
- ftsW (b0089), essential cell division protein FtsW; lipid II flippase: strong evidence
- ftsL (b0083), essential cell division protein FtsL: strong evidence
- murF (b0086), D-alanyl-D-alanine-adding enzyme: strong evidence
- ftsQ (b0093), essential cell division protein FtsQ: strong evidence
- ddlB (b0092), D-alanine-D-alanine ligase B: strong evidence
- ftsZ (b0095), essential cell division protein FtsZ: strong evidence
